The UPR-induced HAdV infection boost by GCA
Chemical Induction of Unfolded Protein Response Enhances Cancer Cell Killing through Lytic Virus Infection. Vibhu Prasad, et al. J Virol. 2014 Nov;88(22):13086-13098. PMC4249087, FIG 8

Model for the UPR-induced HAdV infection boost by GCA. ER stress can be induced by abnormal ER-associated lipids, redox potential, glycosylation, or protein flux through the secretory pathway or by the depletion of calcium ions, for example, by the Ca2+ ATPase inhibitor thapsigargin (). Cells sense ER stress by three major pathways, the activating transcription factor 6 (ATF-6), the PKR-like ER kinase (PERK), and the inositol-requiring enzyme 1 (IRE-1) pathways. Here we show that the small compound golgicide A (GCA), which blocks the guanine nucleotide exchange factor GBF-1 of Arf GTPases, implicated in ER-Golgi apparatus membrane transport, induces the IRE-1/X-box binding protein 1 (XBP-1) branch of the UPR (green arrows). GCA and, in some cases, the knockdown of GBF-1 by siRNA enhance infection of cancer cells with both replicating and nonreplicating HAdV of the C and B species. This requires the RNase activity of IRE-1 and leads to the splicing of the XBP-1 mRNA in the cytoplasm, yielding an mRNA which encodes the active XBP-1 transcription factor (also dubbed XBP-1s). XBP-1 splicing can be blocked by the IRE-1 RNase inhibitor 4μ8C (). XBP-1s may enhance the transcription of both host and viral genes and thereby boost early and late viral gene expression, virus release from infected cells, and viral spreading. Besides the XBP-1 branch, IRE-1 also signals through regulated IRE-1-dependent decay (RIDD), generating double-stranded RNA (RNA*) and leading to the activation of retinoic acid-inducible gene 1 (RIG-I), the nuclear factor kappa light chain enhancer of activated B cells (NF-κB), and downstream cytokines and chemokines, which may boost HAdV infection (, ). A third output from IRE-1 signaling is the degradation of microRNA 17 (miR17), an inhibitor of the apoptotic caspase 2 (). If this pathway is triggered by GCA, it may enhance HAdV-induced cell killing. Green arrows, the GCA pathway activating the IRE-1/XBP-1 branch of the UPR and leading to HAdV infection boost, as shown in this work; green dotted arrow, possible activations downstream of GCA-induced UPR; blue dotted arrows, pathways relating to work previously published depicting two signaling branches downstream of IRE-1 that could contribute to the enhancement of HAdV infection or cancer cell killing.

Candidate Homo sapiens genes, from OCR of the figure and alias matching: GCA, ATF6, MIR17, C2, C5
